Ritonavir Action Pathway (SMP0125930, PW127502)

Organism: Homo sapiens
Category: Metabolite Pathway / Drug Action

Description:
Ritonavir is an HIV protease inhibitor used in combination with other antivirals in the treatment of HIV infection. While ritonavir is not an active antiviral agent against hepatitis C virus (HCV) infection, it is added in combination therapies indicated for the treatment of HCV infections as a booster. Ritonavir is a potent CYP3A inhibitor that increases peak and trough plasma drug concentrations of other protease inhibitors such as Paritaprevir and overall drug exposure. Ritonavic inhibits the HIV viral proteinase enzyme that normally cleaves the structural and replicative proteins that arise from major HIV genes, such as gag and pol. The HIV virus binds and penetrates the host cell. Viral RNA is transcribed into viral DNA via reverse transcriptase. Viral DNA enters the host nucleus and is integrated into the host DNA via integrase. The DNA is then transcribed, creating viral mRNA. Viral mRNA is translater into the gag-pol polyprotein. HIV protease is synthesized as part of the Gag-pol polyprotein, where Gag encodes for the capsid and matrix protein to form the outer protein shell, and Pol encodes for the reverse transcriptase and integrase protein to synthesize and incorporate its genome into host cells. HIV-1 protease cleaves the Gag-pol polyprotein into 66 molecular species, including HIV-1 protease, integrase, and reverse transcriptase. Ritonavir competitively binds to the active site of HIV-1 protease. This inhibition prevents the HIV virion from fully maturing and becoming infective. Using the lipid bilayer of the host cell, a virus is formed and released. The inhibition of HIV-1 protease prevents the necessary molecular species from forming, therefore preventing maturation and activation of viral particles. This forms immature, non-infectious viral particles, therefore, Ritonavir prevents the virus from reproducing. Ritonavir may also play a role in limiting cellular transport and efflux of other protease inhibitors via the P-glycoprotein and MRP efflux channels.

Compounds and other labels in the diagram:
Inhibition; Magnesium; Protein; Reverse Transcriptase; Ritonavir

References:
PMID 21501034, PMID 23754941, PMID 34861941, PMID 20937904, PMID 17854027, PMID 17627597, PMID 17849388, PMID 7477168, PMID 9297727, PMID 29126136